# Filicin
KEGG compound C10693
Also called: Filixic acid BBB

## Properties
  Formula: C36H44O12
  Exact mass: 668.2833
  Mol weight: 668.7274

## Cross-references
  CAS: 4482-83-1
  PubChem: 12876
  ChEBI: 5060
  KNApSAcK: C00002696
  3DMET: B04067
  NIKKAJI: J53.974K
